Data on one enzyme class from the literature (BRENDA) (part 3 of 5)
Reaction: L-lysine-[procollagen] + 2-oxoglutarate + O2 = (2S,5R)- 5-hydroxy-L-lysine-[procollagen] + succinate + CO2

kcat/KM:
- 1.18 mM-1 s-1 for peptide (IKG)3 (pH 7.4, 37°C, recombinant wild-type enzyme); Homo sapiens [Guo 2017]
- 16.6 mM-1 s-1 for 2-oxoglutarate (pH 7.4, 37°C, recombinant wild-type enzyme); Homo sapiens [Guo 2017]

Specific activity:
- assay methods; Gallus gallus, Homo sapiens [Kivirikko 1982]
- specific activity of the recombinant enzyme three-fold higher than the specific activity of native enzyme; Gallus gallus, Rattus norvegicus [Armstrong 1995]

Function:
- heterocomplex formation between mouse and human LH3, between human LH1 and LH3 and between human LH2 and LH3, low amount of complexes formed in vivo; Homo sapiens [Heikkinen 2011]
- drug target (PLOD2 is a gene of clinical relevance with implications in glioblastoma invasion and treatment strategies. PLOD2 expression is positively correlated with tumor grade and inversely associated with glioblastoma patient prognosis); Homo sapiens [Xu 2017]
- drug target (the expression level of the procollagen-lysine, 2-oxoglutarate 5-dioxygenase (PLOD) might become a novel biomarker for prognosis and is a potential target for individual treatment decisions in lower-grade glioma (LGG)); Homo sapiens [Gong 2022]
- evolution (LH3 belongs to the lysyl hydroxylase family of enzymes that has important roles in the biosynthesis of collagen); Drosophila melanogaster [Bunt 2011]
- evolution (the enzyme belongs to the 2-oxoglutarate/Fe2+-dependent oxygenase family); Homo sapiens [Guo 2017]
- evolution (whereas in animals from sponges to humans the transfer of galactose to hydroxylysine in collagen is conserved, the mimivirus L230 enzyme transfers glucose to hydroxylysine, thereby defining another type of collagen glycosylation in nature. Utilization of glucose instead of the galactose found throughout animals as well as a bifunctional enzyme rather than two separate enzymes may represent a parallel evolutionary track in collagen biology); Acanthamoeba polyphaga Mimivirus [Luther 2011]
- malfunction (LH3 knockout studies in mice demonstrate that the loss of LH3 leads to embryonic lethality due to disruption in the formation of basement membranes. The absence of LH3 glycosyltransferase activities are responsible for the lethality. The lack of LH3 leads to loss of all Glc-Gal-Hyl residues in collagens I, IV and VI and prevents the assembly and secretion of type IV and VI collagens. In addition, the mutated LH activity, one out of three activities of LH3, leads to underglycosylation of collagen IV and VI, which is detected as abnormal distribution and aggregation of these collagens in mouse tissues. Oligomerization of recombinant MBL-A is defective in LH3-/- knockout MEF cells); Mus musculus [Risteli 2014]
- malfunction (PLOD2 knockdown prevents fibrillar collagen formation in breast tumors, decreased PLOD2 expression in breast cancer cells inhibits metastasis, also lung metastasis is significantly impaired by PLOD2 knockdown); Homo sapiens [Gilkes 2013]
- malfunction (although differential expression of LH2 (long) is associated with fibrotic conditions, there is no direct evidence that the increased Pyr cross-links in the overaccumulated collagen contribute definitively to fibrosis); Homo sapiens [Yeowell 2009]
- malfunction (disorders of LH3 with a unique phenotype causing severe morbidity as a result of feauters that overlap with collagen disorders); Homo sapiens [Salo 2008]
- malfunction (enzyme LH3 downregulation decreases MMP-9 recruitment to MRC-5 and thus MMP-9/LH3 interaction); Homo sapiens [Dayer 2015]
- malfunction (impairment of LH3 function significantly affects type I collagen fibrillogenesis); Mus musculus [Sricholpech 2011]
- malfunction (inhibition of prolyl hydroxylation and lysyl hydroxylation/glycosylation affects on adiponectin production, pharmacological LH inhibition causes significant suppression of adiponectin production, more particularly of the higher-order isoforms); Mus musculus [Zhang 2015]
- malfunction (inhibition of prolyl hydroxylation and lysyl hydroxylation/glycosylation affects on adiponectin production, pharmacological LH inhibition causes significant suppression of adiponectin production, more particularly of the higher-order isoforms. Transient gene knock-down of LH3 encoding gene Plod3 causes a suppressive effect, especially on the high molecular-weight (HMW) isoforms); Mus musculus [Zhang 2015]
- malfunction (knockdown of PLOD2 in glioma cell lines leads to decreases in migration and invasion under normoxia and hypoxia); Homo sapiens [Xu 2017]
- malfunction (lack of LH3 prevents the formation of hydroxylysine linked Glc-Gal structures in collagen. Secretion of type IV collagen is blocked in embryos that lack LH3 catalyzed Glc-Gal-Hyl residues, and this disrupts formation of the basement membranes that support tissues e.g. blood vessels. Changes in the lysyl hydroxylase activity of LH3 affect the adiponectin level and modifications in mouse, its secretion and oligomer distribtion, phenotype, overview. Recombinant adiponectin produced in LH3-/- knockout fibroblasts cells does not form middle molecular weight and high molecular weight oligomers); Mus musculus [Ruotsalainen 2012]
- malfunction (mice with loss of function of Leprel2 (encoding P3H3) have the same loss of tissue type I collagen lysine-hydroxylation as that observed in the Sc65 knockout mice. Loss of Sc65 in the mouse results in instability of this complex, altered collagen lysine hydroxylation and cross-linking leading to connective tissue defects that include low bone mass and skin fragility, while it has no effect on prolyl 3-hydroxylation. Sc65KO mouse generation and confirmation of bone loss phenotype, overview); Mus musculus [Heard 2016]
- malfunction (mutations in the LH3 gene cause connective tissue disorder); Homo sapiens [Salo 2008]
- malfunction (patients with Bruck syndrome, a recessively inherited disorder with inactivating mutations in the gene encoding LH2 (PLOD2/LH2), have traits of osteogenesis imperfecta with congenital contractures of the large joints. Conversely, skin fibroblasts from patients with systemic sclerosis, a fibrotic disease involving skin and other organs, have elevated LH2 expression and increased production of HLCCs); Homo sapiens [Chen 2015]
- malfunction (reduction of lysyl hydroxylase 3 causes deleterious changes in the deposition and organization of extracellular matrix); Homo sapiens [Risteli 2009]
- malfunction (reduction of lysyl hydroxylase 3 causes deleterious changes in the deposition and organization of extracellular matrix. Mutations in the human LH3 gene cause a severe connective tissue disorder with features that overlap with a number of collagen disorders); Homo sapiens [Risteli 2009]
- metabolism (essential roles of insulin, AMPK signaling and lysyl and prolyl hydroxylases in the biosynthesis and multimerization of adiponectin, pathway regulation, detailed overview); Mus musculus [Zhang 2015]
- metabolism (in osteoarthritic human synovial fibroblasts, the enzyme expression is induced by TGF-beta via kinase ALK5, not ALK1, and Smad2/3P); Homo sapiens [Remst 2013]
- metabolism (the endoplasmic reticulum complex including SC65 and prolyl 3-hydroxylase 3 affects the activity of lysyl-hydroxylase 1 potentially through interactions with the enzyme and/or cyclophilin B. The prolyl-hydroxylase complex in the endoplasmic reticulum controls lysyl-hydroxylase activity during collagen synthesis. SC65/LH1/P3H3 are interlinked within a protein complex in the endoplasmic reticulum); Mus musculus [Heard 2016]
- physiological function (LH2 promotes fibrosis and cancer metastasis. Peptidyl prolyl isomerase (PPIase) activity of FKBP65 positively modulates LH2 enzymatic activity and is critical for the formation of hydroxylysine-aldehyde derived intermolecular collagen cross-links. FKBP65 regulates LH2-mediated collagen cross-linking. FKBP65 interacts with LH2 through its peptidyl prolyl isomerase (PPIase) domains, FKBP65 forms a complex with LH2. Reconstitution with wild-type FKBP65 increases the enzyme activity by 7fold); Mus musculus [Chen 2017]
- physiological function (LH3 is essential for catalyzing formation of the glucosylgalactosylhydroxylysines of mannan-binding lectin-A (MBL-A), the first component of the lectin pathway of complement activation. LH3 catalyzes formation of Glc-Gal-Hyl residues in collagens and in collagenous domain of adiponectin. Similar lysine modifications are also present in MBL-A. LH3 also modifies the lysine residues in the collagenous domain of adiponectin, an insulin-sensitizing hormone, and thus affects the oligomerization and secretion of adiponectin); Mus musculus [Risteli 2014]
- physiological function (PLOD2 promotes tissue invasion of human glioma cells); Homo sapiens [Xu 2017]
- physiological function (dPlod is required for type-IV collagen secretion from hemocytes and fat body); Drosophila melanogaster [Bunt 2011]
- physiological function (forms part of the many posttranslational modifications required during collagen biosynthesis); Homo sapiens [Salo 2008]
- physiological function (hydroxylysine aldehyde-derived collagen cross-links (HLCCs) accumulate in fibrotic tissues and certain types of cancer and are thought to drive the progression of these diseases. HLCC formation is initiated by lysyl hydroxylase 2 (LH2), an Fe(II) and 2-oxoglutarate-dependent oxygenase that hydroxylates telopeptidyl lysine residues on collagen); Homo sapiens [Guo 2017]
- physiological function (in hypoxic breast cancer cells, hypoxia-inducible factor 1 activates transcription of the PLOD1 and PLOD2 genes encoding procollagen lysyl hydroxylases that are required for the biogenesis of collagen, which is a major constituent of the extracellular matrix. High PLOD2 expression in breast cancer biopsies is associated with increased risk of mortality. PLOD2 is critical for fibrillar collagen formation by breast cancer cells, increases tumor stiffness, and is required for metastasis to lymph nodes and lungs); Homo sapiens [Gilkes 2013]
- physiological function (in the endoplasmic reticulum, specific proline and lysine residues of newly translated procollagen chains are modified by prolyl- and lysyl-hydroxylases, respectively. These enzymes share a highly conserved catalytic 2-oxoglutarate, ascorbate- and Fe(II)-dependent dioxygenase domain); Mus musculus [Heard 2016]
- physiological function (intracellular procollagen-lysine, 2-oxoglutarate 5-dioxygenase enzymes induce hydroxylation of Lys residues on collagen prior to formation of triple helical pro-collagen molecules. Following secretion of pro-collagen molecules into the extracellular space, the telopeptidyl Hyl residues undergo LOX-induced oxidative deamination into Hylald, which then forms Hylald-derived aldimine cross-links that spontaneously rearrange into stable ketoamines; these further mature into stable Hylald-derived collagen cross-links (HLCCs). Epithelial tumor metastasis is preceded by an accumulation of collagen cross-links that heighten stromal stiffness and stimulate the invasive properties of tumor cells. Epithelial tumorigenesis is accompanied by changes in the biochemical type of collagen crosslinks. Ectopic LH2 expression increases cell migration and invasion in Boyden chambers and enhances tumor growth and metastatic capacity in syngeneic wild-type Cdkn1a mice); Mus musculus [Chen 2015]
- physiological function (intracellular procollagen-lysine, 2-oxoglutarate 5-dioxygenase enzymes induce hydroxylation of Lys residues on collagen prior to formation of triple helical pro-collagen molecules. Following secretion of pro-collagen molecules into the extracellular space, the telopeptidyl Hyl residues undergo LOX-induced oxidative deamination into Hylald, which then forms Hylald-derived aldimine cross-links that spontaneously rearrange into stable ketoamines; these further mature into stable Hylald-derived collagen cross-links (HLCCs). Epithelial tumor metastasis is preceded by an accumulation of collagen cross-links that heighten stromal stiffness and stimulate the invasive properties of tumor cells. Epithelial tumorigenesis is accompanied by changes in the biochemical type of collagen crosslinks. relative to normal lung tissues, tumor stroma contains higher levels of hydroxylysine aldehyde-derived collagen cross-links (HLCCs) and lower levels of lysine aldehyde-derived cross-links (LCCs), which are the predominant types of collagen cross-links in skeletal tissues and soft tissues, respectively. Lysyl hydroxylase 2 (LH2) hydroxylates telopeptidyl lysine residues on collagen, and shifts the tumor stroma toward a high-HLCC, low-LCC state, increasing tumor stiffness, and enhancing tumor cell invasion and metastasis. LH2 enhances the metastatic properties of tumor cells and functions as a regulatory switch that controls the relative abundance of biochemically distinct types of collagen cross-links in the tumor stroma); Homo sapiens [Chen 2015]
- physiological function (lysyl hydroxylase (LH) catalyzes the hydroxylation of lysine residues in collagens, and contributes to the formation of more stable collagen cross-links); Takifugu rubripes [Tsukamoto 2013]
- physiological function (lysyl hydroxylase 3 (LH3) is a post-translational modification enzyme with lysyl hydroxylase, collagen galactosyltransferase EC 2.4.1.50, and glucosyltransferase, EC 2.4.1.66, activities, LH3 is able to catalyze the three consecutive reactions required for the formation of unique hydroxylysine-linked carbohydrates, galactosylhydroxylysine and glucosylgalactosyl hydroxylysine, found in collagens and a few other proteins. The active sites for the different activities of the mutifunctional enzyme are localized separately in the C- and the N-terminal parts of the molecule. While the lysyl hydroxylase active site mediates retention of LH3 in the endoplasmic reticulum, the glucosyltransferase active site is required for the secretion of LH3 into the extracellular space); Canis lupus familiaris, Homo sapiens [Wang 2012]
- physiological function (lysyl hydroxylase 3 glucosylates galactosylhydroxylysine residues in type I collagen in osteoblast culture, role of LH3 in bone physiology); Mus musculus [Sricholpech 2011]
- physiological function (lysyl hydroxylases are enzymes that catalyze the hydroxylation of lysine into hydroxylysine and, therefore, fulfill a crucial role in collagen modification and cross-linking. Lysyl hydroxylase 2b increases pyridinoline cross-links, making collagen less susceptible to enzymatic degradation); Homo sapiens [Remst 2013]
- physiological function (procollagen-lysine,2-oxoglutarate 5-dioxygenase (PLOD) family is involved in processes, such as tumor formation and cancer metastasis. A high expression of the PLOD family relates to poor prognosis and high infiltration of immune cells within the tumor microenvironment (TME)); Homo sapiens [Gong 2022]
- physiological function (procollagen-lysine,2-oxoglutarate 5-dioxygenase 2, PLOD2, is involved in the posttranscriptional modification of collagen molecules and considered as a key mediator of collagen cross-linking and thus an important factor for the stability of the extracellular matrix. PLOD2 is known to be associated with several connective tissue diseases, such as Ehlers-Danlos syndrome type VI A, systemic sclerosis, and Bruck syndrome. Isozyme PLOD2 is involved in the pathology of brain arteriovenous malformations (bAVM), severe conditions that can cause severe neurologic deficits and mortality. High levels of PLOD2 expression correlate with bAVM size. Although PLOD2 is not directly associated with bAVM hemorrhage, high PLOD2-expressing bAVM have a lower frequency of hemorrhage compared with low or medium PLOD2-expressing bAVM (25% vs. 63% and 75%, respectively)); Homo sapiens [Neyazi 2017]
- physiological function (recruitment of matrix metalloproteinase-9 (MMP-9) to the fibroblast cell surface by lysyl hydroxylase 3 triggers transforming growth factor-beta (TGF-beta) activation and fibroblast differentiation. LH3 provides the docking mechanism for MMP-9 cell surface association via the MMP-9 FN domain. Recruitment of MMP-9 to fibroblast cell surface does not depend merely on LH3 expression at the cell membrane. LH3 provides a mechanism for deployment of MMP-9 catalytic activity at the fibroblast cell surface that promotes TGF-beta activation and the corresponding enhancement of alpha-SMA expression. MMP-9-induced TGF-beta activation promotes alpha-SMA expression in fibroblasts is consistent with a function that supports tumor progression. LH3 expressed in a variety of tumor cell types fails to recruit MMP-9 to their cell surface); Homo sapiens [Dayer 2015]
- physiological function (regulation of the posttranslational lysine modifications in the collagenous domain is the key event in determining the function of adiponectin, changes in the lysyl hydroxylase activity of LH3 affect the adiponectin level and modifications in mouse, its secretion and oligomer distribtion); Mus musculus [Ruotsalainen 2012]
- physiological function (the enzyme LH2 catalyzes lysine hydroxylation, which is involved in collagen crosslinking and stabilization. PLOD2 has no role in determining bone quality); Rattus norvegicus [Kogan 2015]
- physiological function (the enzyme LH3 catalyzes lysine hydroxylation); Rattus norvegicus [Kogan 2015]
- physiological function (the enzyme LH3 has an important role in the organization of the extracellular matrix and the cytoskeleton); Homo sapiens [Risteli 2009]
- physiological function (the enzyme catalyzes lysine hydroxylation, which is involved in collagen crosslinking and stabilization. Critical mechanical role of collagen crosslinking enzymes, e.g. in bone healing. Lysyl hydroxylase 1 (PLOD1) is one of the few collagen crosslinking enzymes associated with bone quality); Rattus norvegicus [Kogan 2015]
- physiological function (the enzyme hydroxylates lysine residues in collagen telopeptides and is essential for collagen pyridinoline cross-link formation. PLOD2 expression and subsequent pyridinoline cross-links are increased in fibrotic pathologies by transforming growth factorbeta-1 (TGFbeta1). Binding of the TGFbeta1 pathway related transcription factors SMAD3 and SP1-mediated TGFbeta1 enhanced PLOD2 expression and might be correlated to an increase of acetylated histone H3 and H4 at the PLOD2 promoter); Homo sapiens [Gjaltema 2015]
- physiological function (the enzyme is responsible for the hydroxylation of collagen telopeptides); Homo sapiens [Hyry 2009]
- physiological function (the family of lysyl hydroxylases is responsible for catalyzing the hydroxylation of protein-bound lysyl residues to yield hydroxylysyl residues, which can then undergo subsequent glycosylation. Lysyl and prolyl hydroxylases are both required for physiological adiponectin production and in particular are essential for the formation/secretion of the HMW isoforms); Mus musculus [Zhang 2015]
- physiological function (the lysyl 5S-hydroxylase, JMJD6 acts on proteins involved in RNA splicin. JMJD6 in human cells is self-hydroxylated at Lys111JMJD6 and Lys167JMJD6 to give lysyl 5S-hydroxylase. Self-hydroxylation of JMJD6 may play a regulatory role in modulating the hydroxylation status of proteins involved in RNA splicing); Homo sapiens [Mantri 2012]

Expression:
- LH activity of LH3 is not reduced by mutations of this DXD motif; Homo sapiens [Wang 2012]
- no induction of PLOD3 expression in osteoblasts by DELTA9-tetrahydrocannabinol and cannabidiol; Rattus norvegicus [Kogan 2015]
- down-regulated (reduction of TIA protein levels in mous embryonic fibroblasts and HEK-293 cells leads to a corresponding decrease in the LH2(long) spliced product in both the minigene and the endogenous gene); Homo sapiens [Yeowell 2009]
- up-regulated (DELTA9-tetrahydrocannabinol stimulates mRNA expression of Plod2 in primary osteoblast cultures); Rattus norvegicus [Kogan 2015]
- up-regulated (PLOD2 mRNA is significantly overexpressed in glioblastoma compared to low-grade tumors. High PLOD2 expression is associated with poor prognosis); Homo sapiens [Xu 2017]
- up-regulated (cannabidiol stimulates mRNA expression of Plod1 in primary osteoblast cultures); Rattus norvegicus [Kogan 2015]
- up-regulated (gene expressions of isozymes LH1, LH2b and LOXL2 are significantly upregulated by 1,25(OH)2D3, the active form of vitamin D); Mus musculus [Nagaoka 2008]
- up-regulated (highly expressed in lower-grade glioma tumor tissues compared to normal tissues); Homo sapiens [Gong 2022]
- up-regulated (hypoxia upregulates PLOD2 protein in U87 and U251 human glioma cell lines. siRNA knockdown of endogenous HIF-1alpha or treatment of cells with the HIF-1alpha inhibitor PX-478 largely abolishes the hypoxia-mediated PLOD2 upregulation); Homo sapiens [Xu 2017]
- up-regulated (hypoxia-inducible factor 1 activates transcription of the PLOD1 and PLOD2 genes in hypoxic breast cancer cells, knockdown of HIF-1a expression blocks PLOD1 and PLOD2 induction under hypoxic conditions); Homo sapiens [Gilkes 2013]
- up-regulated (in osteoarthritic human synovial fibroblasts, the enzyme expression is induced by TGF-beta via kinase ALK5, not ALK1, and Smad2/3P); Homo sapiens [Remst 2013]
- up-regulated (overexpression of the TIA proteins in HEK-293 cells leads to an increase in levels of the LH2(long) spliced product in the minigene); Homo sapiens [Yeowell 2009]
- up-regulated (procollagen lysyl hydroxylase 2 expression is regulated by an alternative downstream transforming growth factor beta-1 activation mechanism. TGF-beta1 induces the enzyme, mechanism of TGFbeta1-enhanced PLOD2 expression, detailed overview); Homo sapiens [Gjaltema 2015]

Localisation:
- LH3 secretory pathways leading to both surfaces of the cells and the non-polarized secretion of LH3 in MDCK cells; Canis lupus familiaris [Wang 2012]
- a peptide fold in the iron-binding site, within the 40 amino acid residues at the C-terminus, is responsible for KDEL-receptor-independent localization in the endoplasmic reticulum; Homo sapiens [Suokas 2003]
- isozyme LH1 contains a signal peptide comprising residues Met1-Cys20; Takifugu rubripes [Tsukamoto 2013]
- isozyme LH2a contains a signal peptide comprising residues Met1-Ser19; Takifugu rubripes [Tsukamoto 2013]
- isozyme LH3 contains a signal peptide comprising residues Met1-Ala21; Takifugu rubripes [Tsukamoto 2013]
- lysyl hydroxylase 3 is a multifunctional protein that localizes to the endoplasmic reticulum but is also secreted into the extracellular space and is associated with collagenous proteins on the cell surface; Homo sapiens [Dayer 2015]
- while the lysyl hydroxylase active site mediates retention of LH3 in the endoplasmic reticulum, the glucosyltransferase active site is required for the secretion of LH3 into the extracellular space; Homo sapiens [Wang 2012]
- cell surface; Homo sapiens [Dayer 2015]
- cell surface (LH3 found on the cell surface bypasses the Golgi complex); Homo sapiens [Wang 2012]
- cytoplasm; Homo sapiens [Webby 2009]
- endoplasmic reticulum; Gallus gallus, Homo sapiens, Mus musculus, Drosophila melanogaster [Kivirikko 1982, Turpeenniemi-Hujanen 1980, Salo 2006a, Risteli 2009, Bunt 2011, Dayer 2015, Heard 2016, Chen 2017]
- endoplasmic reticulum (associated with membranes in the lumen); Homo sapiens [Wang 2012]
- endoplasmic reticulum (lumen); Homo sapiens [Kellokumpu 1994, Suokas 2003]
- extracellular; Mus musculus, Homo sapiens [Salo 2006a, Salo 2006b, Wang 2009]
- extracellular (LH3 is the only secreted LH isoform, LH3 is secreted by two pathways, one through the Golgi complex leading to EndoH resistant LH3, and the other by-passing the Golgi complex and leading to EndoH sensitive LH3); Homo sapiens [Wang 2012]
- extracellular (LH3 is the only secreted LH isoform, secretion of LH3 into the cell medium occurs through both the apical and basolateral plasma membranes of epithelial MDCK cells); Canis lupus familiaris [Wang 2012]
- extracellular (the enzyme is secreted); Homo sapiens [Dayer 2015]
- extracellular space; Homo sapiens [Risteli 2009]
- intracellular; Mus musculus [Salo 2006b]
- membrane (enzyme binds to membrane via weak electrostatic interactions); Homo sapiens [Kellokumpu 1994]
- membrane (peripheral); Homo sapiens [Suokas 2003]
- nucleus; Homo sapiens [Webby 2009]

Enzyme: EC 1.14.11.4: procollagen-lysine 5-dioxygenase.

References:
[Kivirikko 1982] Kivirikko, K.I.; Myllylä, R. Posttranslational enzymes in the biosynthesis of collagen: intracellular enzymes (1982), Methods Enzymol., 82, 245-304.
[Turpeenniemi-Hujanen 1980] Turpeenniemi-Hujanen, T.M.; Puistola, U.; Kivirikko, K.I. Isolation of lysyl hydroxylase, an enzyme of collagen synthesis, from chick embryos as a homogeneous protein (1980), Biochem. J., 189, 247-253.
[Kellokumpu 1994] Kellokumpu, S.; Sormunen, R.; Heikkinen, J.; Myllyla, R. Lysyl hydroxylase, a collagen processing enzyme, exemplifies a novel class of luminally-oriented peripheral membrane proteins in the endoplasmic reticulum (1994), J. Biol. Chem., 269, 30524-30529.
[Armstrong 1995] Armstrong, L.C.; Last, J.A. Rat lysyl hydroxylase: molecular cloning, mRNA distribution and expression in a baculovirus system (1995), Biochim. Biophys. Acta, 1264, 93-102.
[Suokas 2003] Suokas, M.; Lampela, O.; Juffer, A.H.; Myllyla, R.; Kellokumpu, S. Retrieval-independent localization of lysyl hydroxylase in the endoplasmic reticulum via a peptide fold in its iron-binding domain (2003), Biochem. J., 370, 913-920.
[Salo 2006a] Salo, A.M.; Wang, C.; Sipilae, L.; Sormunen, R.; Vapola, M.; Kervinen, P.; Ruotsalainen, H.; Heikkinen, J.; Myllylae, R. Lysyl hydroxylase 3 (LH3) modifies proteins in the extracellular space, a novel mechanism for matrix remodeling (2006), J. Cell. Physiol., 207, 644-653.
[Salo 2006b] Salo, A.M.; Sipilae, L.; Sormunen, R.; Ruotsalainen, H.; Vainio, S.; Myllylae, R. The lysyl hydroxylase isoforms are widely expressed during mouse embryogenesis, but obtain tissue- and cell-specific patterns in the adult (2006), Matrix Biol., 25, 475-483.
[Salo 2008] Salo, A.M.; Cox, H.; Farndon, P.; Moss, C.; Grindulis, H.; Risteli, M.; Robins, S.P.; Myllylae, R. A connective tissue disorder caused by mutations of the lysyl hydroxylase 3 gene (2008), Am. J. Hum. Genet., 83, 495-503.
[Nagaoka 2008] Nagaoka, H.; Mochida, Y.; Atsawasuwan, P.; Kaku, M.; Kondoh, T.; Yamauchi, M. 1,25(OH)2D3 regulates collagen quality in an osteoblastic cell culture system (2008), Biochem. Biophys. Res. Commun., 377, 674-678.
[Risteli 2009] Risteli, M.; Ruotsalainen, H.; Salo, A.M.; Sormunen, R.; Sipilae, L.; Baker, N.L.; Lamande, S.R.; Vimpari-Kauppinen, L.; Myllylae, R. Reduction of lysyl hydroxylase 3 causes deleterious changes in the deposition and organization of extracellular matrix (2009), J. Biol. Chem., 284, 28204-28211.
[Hyry 2009] Hyry, M.; Lantto, J.; Myllyharju, J. Missense mutations that cause Bruck syndrome affect enzymatic activity, folding, and oligomerization of lysyl hydroxylase 2 (2009), J. Biol. Chem., 284, 30917-30924.
[Wang 2009] Wang, C.; Kovanen, V.; Raudasoja, P.; Eskelinen, S.; Pospiech, H.; Myllylae, R. The glycosyltransferase activities of lysyl hydroxylase 3 (LH3) in the extracellular space are important for cell growth and viability (2009), J. Cell. Mol. Med., 13, 508-521.
[Yeowell 2009] Yeowell, H.N.; Walker, L.C.; Mauger, D.M.; Seth, P.; Garcia-Blanco, M.A. TIA nuclear proteins regulate the alternate splicing of lysyl hydroxylase 2 (2009), J. Invest. Dermatol., 129, 1402-1411.
[Webby 2009] Webby, C.J.; Wolf, A.; Gromak, N.; Dreger, M.; Kramer, H.; Kessler, B.; Nielsen, M.L.; Schmitz, C.; Butler, D.S.; Yates, J.R.; Delahunty, C.M.; Hahn, P.; Lengeling, A.; Mann, M.; Proudfoot, N.J.; Schofield, C.J.; Boettger, A. Jmjd6 catalyses lysyl-hydroxylation of U2AF65, a protein associated with RNA splicing (2009), Science, 325, 90-93.
[Wang 2012] Wang, C.; Ristiluoma, M.M.; Salo, A.M.; Eskelinen, S.; Myllylae, R. Lysyl hydroxylase 3 is secreted from cells by two pathways (2012), J. Cell. Physiol., 227, 668-675.
[Remst 2013] Remst, D.F.; Blaney Davidson, E.N.; Vitters, E.L.; Bank, R.A.; van den Berg, W.B.; van der Kraan, P.M. TGF-beta induces lysyl hydroxylase 2b in human synovial osteoarthritic fibroblasts through ALK5 signaling (2013), Cell Tissue Res., 355, 163-171.
[Tsukamoto 2013] Tsukamoto, H.; Yokoyama, Y.; Suzuki, T.; Mizuta, S.; Yoshinaka, R.; Akahane, Y. Cloning and expression of cDNA encoding lysyl hydroxylase 1, 2 and 3 in tiger puffer Takifugu rubripes (2013), Comp. Biochem. Physiol. B, 166, 123-132.
[Bunt 2011] Bunt, S.; Denholm, B.; Skaer, H. Characterisation of the Drosophila procollagen lysyl hydroxylase, dPlod (2011), Gene Expr. Patterns, 11, 72-78.
[Luther 2011] Luther, K.B.; Huelsmeier, A.J.; Schegg, B.; Deuber, S.A.; Raoult, D.; Hennet, T. Mimivirus collagen is modified by bifunctional lysyl hydroxylase and glycosyltransferase enzyme (2011), J. Biol. Chem., 286, 43701-43709.
[Sricholpech 2011] Sricholpech, M.; Perdivara, I.; Nagaoka, H.; Yokoyama, M.; Tomer, K.B.; Yamauchi, M. Lysyl hydroxylase 3 glucosylates galactosylhydroxylysine residues in type I collagen in osteoblast culture (2011), J. Biol. Chem., 286, 8846-8856.
[Heikkinen 2011] Heikkinen, J.; Risteli, M.; Lampela, O.; Alavesa, P.; Karppinen, M.; Juffer, A.; Myllylae, R. Dimerization of human lysyl hydroxylase 3 (LH3) is mediated by the amino acids 541-547 (2011), Matrix Biol., 30, 27-33.
[Mantri 2012] Mantri, M.; Webby, C.; Loik, N.; Hamed, R.; Nielsen, M.; McDonough, M.; McCullagh, J.; Boettger, A.; Schofield, C.; Wolf, A. Self-hydroxylation of the splicing factor lysyl hydroxylase, JMJD6 (2012), MedChemComm, 3, 80-85.
[Gilkes 2013] Gilkes, D.M.; Bajpai, S.; Wong, C.C.; Chaturvedi, P.; Hubbi, M.E.; Wirtz, D.; Semenza, G.L. Procollagen lysyl hydroxylase 2 is essential for hypoxia-induced breast cancer metastasis (2013), Mol. Cancer Res., 11, 456-466.
[Ruotsalainen 2012] Ruotsalainen, H.; Risteli, M.; Wang, C.; Wang, Y.; Karppinen, M.; Bergmann, U.; Kvist, A.P.; Pospiech, H.; Herzig, K.H.; Myllylae, R. The activities of lysyl hydroxylase 3 (LH3) regulate the amount and oligomerization status of adiponectin (2012), PLoS ONE, 7, e50045.
[Guo 2017] Guo, H.F.; Cho, E.J.; Devkota, A.K.; Chen, Y.; Russell, W.; Phillips, G.N.; Yamauchi, M.; Dalby, K.N.; Kurie, J.M. A scalable lysyl hydroxylase 2 expression system and luciferase-based enzymatic activity assay (2017), Arch. Biochem. Biophys., 618, 45-51 .
[Dayer 2015] Dayer, C.; Stamenkovic, I. Recruitment of matrix metalloproteinase-9 (MMP-9) to the fibroblast cell surface by lysyl hydroxylase 3 (LH3) triggers transforming growth factor-beta (TGF-beta) activation and fibroblast differentiation (2015), J. Biol. Chem., 290, 13763-13778 .
[Gjaltema 2015] Gjaltema, R.A.; de Rond, S.; Rots, M.G.; Bank, R.A. Procollagen lysyl hydroxylase 2 expression is regulated by an alternative downstream transforming growth factor beta-1 activation mechanism (2015), J. Biol. Chem., 290, 28465-28476 .
[Kogan 2015] Kogan, N.M.; Melamed, E.; Wasserman, E.; Raphael, B.; Breuer, A.; Stok, K.S.; Sondergaard, R.; Escudero, A.V.; Baraghithy, S.; Attar-Namdar, M.; Friedlander-Barenboim, S.; Mathavan, N.; Isaksson, H.; Mechoulam, R.; Mueller, R.; Bajayo, A.; Gabet, Y.; Bab, I. Cannabidiol, a major non-psychotropic cannabis constituent enhances fracture healing and stimulates lysyl hydroxylase activity in osteoblasts (2015), J. Bone Miner. Res., 30, 1905-1913 .
[Chen 2015] Chen, Y.; Terajima, M.; Yang, Y.; Sun, L.; Ahn, Y.H.; Pankova, D.; Puperi, D.S.; Watanabe, T.; Kim, M.P.; Blackmon, S.H.; Rodriguez, J.; Liu, H.; Behrens, C.; Wistuba, I.I.; Minelli, R.; Scott, K.L.; Sanchez-Adams, J.; Guilak, F.; Pati, D.; Thilaganathan, N.; Burns, A.R.; Creighton, C.J.; Martinez, E.D.; Zal, T.; Allen, K.; Yamauchi, M.; Kurie, J.M. Lysyl hydroxylase 2 induces a collagen cross-link switch in tumor stroma (2015), J. Clin. Invest., 125, 1147-1162 .
[Zhang 2015] Zhang, L.; Li, M.M.; Corcoran, M.; Zhang, S.; Cooper, G.J. Essential roles of insulin, AMPK signaling and lysyl and prolyl hydroxylases in the biosynthesis and multimerization of adiponectin (2015), Mol. Cell. Endocrinol., 399, 164-177 .
[Heard 2016] Heard, M.E.; Besio, R.; Weis, M.; Rai, J.; Hudson, D.M.; Dimori, M.; Zimmerman, S.M.; Kamykowski, J.A.; Hogue, W.R.; Swain, F.L.; Burdine, M.S.; Mackintosh, S.G.; Tackett, A.J.; Suva, L.J.; Eyre, D.R.; Morello, R. Sc65-null mice provide evidence for a novel endoplasmic reticulum complex regulating collagen lysyl hydroxylation (2016), PLoS Genet., 12, e1006002 .
[Risteli 2014] Risteli, M.; Ruotsalainen, H.; Bergmann, U.; Venkatraman Girija, U.; Wallis, R.; Myllylae, R. Lysyl hydroxylase 3 modifies lysine residues to facilitate oligomerization of mannan-binding lectin (2014), PLoS ONE, 9, e113498 .
[Chen 2017] Chen, Y.; Terajima, M.; Banerjee, P.; Guo, H.; Liu, X.; Yu, J.; Yamauchi, M.; Kurie, J.M. FKBP65-dependent peptidyl-prolyl isomerase activity potentiates the lysyl hydroxylase 2-driven collagen cross-link switch (2017), Sci. Rep., 7, 46021 .
[Neyazi 2017] Neyazi, B.; Tanrikulu, L.; Wilkens, L.; Hartmann, C.; Stein, K.P.; Dumitru, C.A.; Sandalcioglu, I.E. Procollagen-lysine, 2-oxoglutarate 5-dioxygenase 2 expression in brain arteriovenous malformations and its association with brain arteriovenous malformation size (2017), World Neurosurg., 102, 79-84 .
[Gong 2022] Gong, S.; Wu, C.; Koehler, F.; Meixensberger, J.; Schopow, N.; Kallendrusch, S. Procollagen-lysine, 2-oxoglutarate 5-dioxygenase family novel prognostic biomarkers and tumor microenvironment regulators for lower-grade glioma (2022), Front. Cell. Neurosci., 16, 838548 .
[Xu 2017] Xu, Y.; Zhang, L.; Wei, Y.; Zhang, X.; Xu, R.; Han, M.; Huang, B.; Chen, A.; Li, W.; Zhang, Q.; Li, G.; Wang, J.; Zhao, P.; Li, X. Procollagen-lysine 2-oxoglutarate 5-dioxygenase 2 promotes hypoxia-induced glioma migration and invasion (2017), Oncotarget, 8, 23401-23413 .